Organism: Homo sapiens

Regulation collected from pathway and interaction resources:
1. AR (Androgen receptor) regulates transcription of [this gene product] [HTRIdb; PMID 20610535]
2. E2F4 (Transcription factor E2F4) regulates transcription of [this gene product] [HTRIdb; PMID 17531812]
3. FOXP3 (Forkhead box protein P3) regulates transcription of [this gene product] [HTRIdb; PMID 20554955]
4. Binding partners, no direction known: ALDOB [Lit-BM-17, SPIKE; PMID 18000879]; BBS1 [HINT, IntAct; PMID 17574030, 22500027, 33961781]; BBS10 [HINT, IntAct; PMID 20080638, 33961781]; BBS12 [HINT, IntAct; PMID 20080638, 22500027, 33961781]; BBS2 [HINT, IntAct; PMID 17574030, 20080638, 22500027, 33961781]; CCT2 [HINT, IntAct; PMID 20080638, 22500027]

Intercellular roles and location: intracellular

Target: BBS7
Identifier: Q8IWZ6
Protein name: BBSome complex member BBS7